Organism: Mus musculus
Source: CORUM
Purification: anti bait coimmunoprecipitation
Reference: PMID 15870106

Subunits (2):
- Sycp3 (synaptonemal complex protein 3): Synaptonemal complex protein 3
- Stag3 (STAG3 cohesin complex component): Cohesin subunit SA-3

Complex: Cohesin complex, incomplete (Stag3, Sycp3)
Cohesin-complex proteins ensure that sister chomatids remain paired during meiosis.
Functions: M phase; mitotic nuclear division; chromosome segregation; DNA binding; chromosome organization; chromosome
